Arid2 (MGI:MGI:1924294)
Organism: Mus musculus
Type: Gene Ontology causal activity model

Annotated activities:
- Arid2 acts causally upstream of or within positive regulation of transcription by RNA polymerase II [sequence orthology: PMID 16782067]
- Arid2 acts causally upstream of or within homeostatic process [mutant phenotype: PMID 25299188]
- Arid2 acts causally upstream of or within circulatory system development [mutant phenotype: PMID 25299188]
- Arid2 acts causally upstream of or within embryonic organ development [mutant phenotype: PMID 25299188]
- Arid2 acts causally upstream of or within coronary artery morphogenesis [mutant phenotype: PMID 25299188]
- Arid2 acts causally upstream of or within heart morphogenesis [mutant phenotype: PMID 25299188]
- Arid2 acts causally upstream of or within cardiac muscle cell proliferation [mutant phenotype: PMID 25299188]
- Arid2 has transcription factor binding [sequence orthology: PMID 16782067]
Other statements:
- Arid2 (part of SWI/SNF superfamily-type complex (part of head)) [direct assay: PMID 24335282]
- Arid2 (part of SWI/SNF superfamily-type complex (part of heart)) [direct assay: PMID 24335282]
- Arid2 (part of SWI/SNF superfamily-type complex (part of trunk)) [direct assay: PMID 24335282]
- Arid2 (part of transcription regulator complex) [sequence orthology: PMID 16782067]